A compound

[Properties]
Formula: C19H26O2
Exact mass: 286.1933
Mol weight: 286.41

[Classification]
Lipids > PK  Polyketides > PK13 Aromatic polyketides > PK1312 Other aromatic polyketides
Phytochemical compounds > Polyketides > Others > Cannabinoids

Name of this compound: Cannabidivarin
KEGG compound C20217
Also called: CBDV

[Cross-references]
CAS: 24274-48-4
PubChem: 163311960
ChEBI: 182159
